TRAT1 (T cell receptor associated transmembrane adaptor 1)
Signalling relations curated in SPIKE. Organism: Homo sapiens.

- Upstream: LCK activates (+) TRAT1 by phosphorylation [Bruyns 1998, PMID 9687533]
- Upstream: FYN activates (+) TRAT1 by phosphorylation [Bruyns 1998, PMID 9687533]
- Interacts with: CD247 (IP) [PMID 12176041, 16189514]; CD3E [PMID 9687533]; TRA (IP) [PMID 16189514]